ErbB receptor signaling network
Signed pathway graph from NCI-PID. Organism: Homo sapiens.
Genes (13): AREG, BTC, EGF, EGFR, ERBB2, ERBB3, ERBB4, EREG, HBEGF, NRG1, NRG2, NRG4, TGFA

- ErbB4/ErbB4/neuregulin 1 beta/neuregulin 1 beta is a complex of NRG1, ERBB4
- ErbB4/EGFR/neuregulin 1 beta is a complex of NRG1, EGFR, ERBB4
- ErbB4 CYT2/ErbB4 CYT2/neuregulin 1 beta/neuregulin 1 beta is a complex of NRG1, ERBB4
- EGFR/ErbB3/EGF is a complex of EGF, ERBB3, EGFR
- EGFR/EGFR/EGF/EGF is a complex of EGF, EGFR
- EGFR/EGFR/betacellulin/betacellulin is a complex of BTC, EGFR
- ErbB4/ErbB4/betacellulin/betacellulin is a complex of BTC, ERBB4
- EGFR/EGFR/epiregulin/epiregulin is a complex of EREG, EGFR
- EGFR/ErbB3/epiregulin is a complex of EREG, ERBB3, EGFR
- HSP90 (dimer) is a complex of EGF, EGFR, NRG1, ERBB3, ErbB2/ErbB2/HSP90 (dimer)
- ERBB2 is released or formed from EGF, EGFR, NRG1, ERBB3, ErbB2/ErbB2/HSP90 (dimer)
- ErbB2/ErbB3/neuregulin 1 beta is a complex of ErbB2/ErbB2/HSP90 (dimer), NRG1, ERBB3, ERBB2
- ErbB4/ErbB2/betacellulin is a complex of BTC, ERBB2, ERBB4
- EGFR/ErbB2/betacellulin is a complex of BTC, ERBB2, EGFR
- ErbB4/ErbB2/neuregulin 1 beta is a complex of NRG1, ERBB2, ERBB4
- EGFR/ErbB2/epiregulin is a complex of EREG, ERBB2, EGFR
- ErbB4/ErbB2/epiregulin is a complex of EREG, ERBB2, ERBB4
- EGFR/ErbB2/EGF is a complex of EGF, ErbB2/ErbB2/HSP90 (dimer), EGFR
- EGFR/ErbB2/HBEGF is a complex of HBEGF, ERBB2, EGFR
- ErbB4/ErbB4/HBEGF/HBEGF is a complex of HBEGF, ERBB4
- EGFR/EGFR/HBEGF/HBEGF is a complex of HBEGF, EGFR
- ErbB4/ErbB2/HBEGF is a complex of HBEGF, ERBB2, ERBB4
- EGFR/EGFR/amphiregulin/amphiregulin is a complex of AREG, EGFR
- EGFR/ErbB2/amphiregulin is a complex of AREG, ERBB2, EGFR
- EGFR/ErbB3/amphiregulin is a complex of AREG, ERBB3, EGFR
- EGFR/ErbB3/TGFA is a complex of TGFA, ERBB3, EGFR
- EGFR/ErbB2/TGFA is a complex of TGFA, ERBB2, EGFR
- EGFR/EGFR/TGFA/TGFA is a complex of TGFA, EGFR
- ErbB2/ErbB3/neuregulin 2 is a complex of NRG2, ERBB3, ERBB2
- ErbB4/ErbB4/neuregulin 2 beta/neuregulin 2 beta is a complex of NRG2, ERBB4
- ErbB4/EGFR/neuregulin 4 is a complex of NRG4, EGFR, ERBB4
- ErbB4/ErbB2/neuregulin 4 is a complex of NRG4, ERBB2, ERBB4
- ErbB4 JM-B/ErbB4 JM-B/neuregulin 1 beta/neuregulin 1 beta is a complex of NRG1, ErbB4 JM-B
- ErbB4/ErbB4/neuregulin 3/neuregulin 3 is a complex of neuregulin 3, ERBB4